Curated chemical-gene interactions, Comparative Toxicogenomics Database
Organism: Mus musculus

Interactions in context:
- [the compound co-treated with Sodium Chloride] results in decreased activity of POMC protein modified form (PMID 2550106)

Compound: Guanylyl Imidodiphosphate (MeSH D006165)
